EC 4.1.1.28: aromatic-L-amino-acid decarboxylase (BRENDA) (part 6 of 11)
Reaction: L-Dopa = dopamine + CO2

kcat:
- When 50 microM Y332F DDC is mixed with 0.1 mM L-dopa under single turnover conditions up to 4 sec a gradual conversion of the pyridoxal 5'-phosphate of the enzyme takes place concomitantly to pyridoxamine 5'-phosphate and aldehyde formation while L-dopa is consumed. After 3.6 sec, 23% of the original pyridoxal 5'-phosphate is converted into pyridoxamine 5'-phosphate and 25% of the original L-dopa is transformed into 3,4-dihydroxyphenylacetaldehyde. A pyridoxamine 5'-phosphate intermediate forms during the first catalytic cycle.; Sus scrofa [Bertoldi 2008]
- mutant T246A presents a decarboxylase activity, the kcat value is decreased by 29fold with respect to wild-type; Sus scrofa [Bertoldi 2008]
- 0.07 s-1 for L-Dopa (wild type enzyme, in 50 mM HEPES, pH 7.5, at 25°C); Homo sapiens [Bertoldi 2009]
- 0.11 s-1 for L-Dopa (aldehyde formation, mutant enzyme K303A, in 50 mM HEPES, pH 7.5, at 25°C); Homo sapiens [Bertoldi 2009]
- 0.188 s-1 for L-Dopa (dopamine formation, mutant enzyme K303A, in 50 mM HEPES, pH 7.5, at 25°C); Homo sapiens [Bertoldi 2009]
- 0.67 s-1 for 5-hydroxy-L-tryptophan (wild-type enzyme); Sus scrofa [Bertoldi 2008]
- 0.7 s-1 for dopamine (mutant enzyme K303A, in 50 mM HEPES, pH 7.5, at 25°C); Homo sapiens [Bertoldi 2009]
- 0.7 s-1 for L-tyrosine (at pH 7.9); Solanum lycopersicum [Tieman 2006]
- 0.99 s-1 for L-5-hydroxytryptophan (pH 7.5, 25°C, anaerobiosis); Sus scrofa [Bertoldi 2000]
- 1.8 s-1 for L-Dopa (pH 8., 30°C); Pseudomonas putida [Koyanagi 2012]
- 1.99 s-1 for L-5-hydroxytryptophan (pH 7.5, 25°C, aerobiosis); Sus scrofa [Bertoldi 2000]
- 2.48 s-1 for dopamine (wild type enzyme, in 50 mM HEPES, pH 7.5, at 25°C); Homo sapiens [Bertoldi 2009]
- 2.57 s-1 for L-Dopa (pH 7.5, 25°C, anaerobiosis); Sus scrofa [Bertoldi 2000]
- 2.94 s-1 for L-5-hydroxytryptophan (pH 7.5, 25°C, aerobiosis); Sus scrofa [Bertoldi 2000]
- 3-6 s-1 for 5-fluoro-DOPA (pH 6.8, 25°C); Sus scrofa [Borri Voltattorni 2002]
- 3-6 s-1 for L-Dopa (pH 7.5, 25°C, anaerobiosis); Sus scrofa [Bertoldi 2000]
- 3.13 s-1 for L-Dopa (pH 7.5, 25°C, aerobiosis); Sus scrofa [Bertoldi 2000]
- 3.47 s-1 for 5-fluoro-DOPA (pH 6.8, 25°C); Sus scrofa [Borri Voltattorni 2002]
- 4.26 s-1 for L-Dopa (pH 7.5, 25°C, aerobiosis); Sus scrofa [Bertoldi 2000]
- 4.5 s-1 for L-Dopa (Y332F DDC mutant, reaction in 50 mM Hepes, pH 7.5, at 25°C causes the production of ammonia and 3,4-dihydroxyphenylacetaldehyde along with the consumption of molecular oxygen in a 1:2 molar ratio); Sus scrofa [Bertoldi 2008]
- 5.1 s-1 for L-Dopa (decarboxylation reaction, pH and temperature not specified in the publication); Homo sapiens [Bertoldi 2014]
- 5.2 s-1 for 2-fluoro-DOPA (pH 6.8, 25°C); Sus scrofa [Borri Voltattorni 2002]
- 5.8 s-1 for L-Dopa (decarboxylation reaction, pH and temperature not specified in the publication); Sus scrofa [Bertoldi 2014]
- 6.08 s-1 for L-5-hydroxytryptophan (pH 7.5, 25°C, anaerobiosis); Sus scrofa [Bertoldi 2000]
- 6.3 s-1 for L-Dopa (decarboxylation reaction, pH and temperature not specified in the publication); Rattus norvegicus [Bertoldi 2014]
- 8.2 s-1 for 6-fluoro-DOPA (pH 6.8, 25°C); Sus scrofa [Borri Voltattorni 2002]
- 8.8 s-1 for L-Dopa (wild-type enzyme); Sus scrofa [Bertoldi 2008]
- 9.1 s-1 for L-Dopa (pH 6.8, 25°C); Sus scrofa [Borri Voltattorni 2002]

kcat/KM:
- 21 mM-1 s-1 for L-Dopa (pH 8., 30°C); Pseudomonas putida [Koyanagi 2012]

Specific activity:
- 110% activity compared to control level, treatment with 0.02 mM L-DOPA in PC-12 cells at 1 h (time point); Rattus norvegicus [Jin 2008]
- 2076 nmol CO2/h/g wet female adrenal gland tissue, 0.1 mM pyridoxal 5'-phosphate, 0.1 mM EDTA, 2 mM dithiothreitol, 1.3 mM L-dopa, 0.03 mM dopa, DL-3,4-alanine; Mus musculus [Lopez-Contreras 2008]
- 21 nmol CO2/h/g wet female skeletal muscle tissue, 0.1 mM pyridoxal 5'-phosphate, 0.1 mM EDTA, 2 mM dithiothreitol, 1.3 mM L-dopa, 0.03 mM dopa, DL-3,4-alanine; Mus musculus [Lopez-Contreras 2008]
- 21 nmol CO2/h/g wet male testis tissue, 0.1 mM pyridoxal 5'-phosphate, 0.1 mM EDTA, 2 mM dithiothreitol, 1.3 mM L-dopa, 0.03 mM dopa, DL-3,4-alanine; Mus musculus [Lopez-Contreras 2008]
- 2174 nmol CO2/h/g wet male small intestine tissue, 0.1 mM pyridoxal 5'-phosphate, 0.1 mM EDTA, 2 mM dithiothreitol, 1.3 mM L-dopa, 0.03 mM dopa, DL-3,4-alanine; Mus musculus [Lopez-Contreras 2008]
- 2322 nmol CO2/h/g wet male adrenal gland tissue, 0.1 mM pyridoxal 5'-phosphate, 0.1 mM EDTA, 2 mM dithiothreitol, 1.3 mM L-dopa, 0.03 mM dopa, DL-3,4-alanine; Mus musculus [Lopez-Contreras 2008]
- 237% activity compared to control level, treatment with 0.02 mM L-DOPA in PC-12 cells at 3 h (time point); Rattus norvegicus [Jin 2008]
- 242% activity compared to control level, treatment with 0.1 mM L-DOPA in PC-12 cells at 1 h (time point); Rattus norvegicus [Jin 2008]
- 269% activity compared to control level, treatment with f 0.1 mM L-DOPA in PC-12 cells at 3 h (time point); Rattus norvegicus [Jin 2008]
- 27 nmol CO2/h/g wet male skeletal muscle tissue, 0.1 mM pyridoxal 5'-phosphate, 0.1 mM EDTA, 2 mM dithiothreitol, 1.3 mM L-dopa, 0.03 mM dopa, DL-3,4-alanine; Mus musculus [Lopez-Contreras 2008]
- 310 nmol CO2/h/g wet male heart tissue, 0.1 mM pyridoxal 5'-phosphate, 0.1 mM EDTA, 2 mM dithiothreitol, 1.3 mM L-dopa, 0.03 mM dopa, DL-3,4-alanine; Mus musculus [Lopez-Contreras 2008]
- 311% activity compared to control level, treatment with 0.2 mM L-DOPA in PC-12 cells at 1 h (time point); Rattus norvegicus [Jin 2008]
- 3200 nmol CO2/h/g wet male liver tissue, 0.1 mM pyridoxal 5'-phosphate, 0.1 mM EDTA, 2 mM dithiothreitol, 1.3 mM L-dopa, 0.03 mM dopa, DL-3,4-alanine; Mus musculus [Lopez-Contreras 2008]
- 3247 nmol CO2/h/g wet female kidney tissue, 0.1 mM pyridoxal 5'-phosphate, 0.1 mM EDTA, 2 mM dithiothreitol, 1.3 mM L-dopa, 0.03 mM dopa, DL-3,4-alanine; Mus musculus [Lopez-Contreras 2008]
- 34 nmol CO2/h/g wet female ovary tissue, 0.1 mM pyridoxal 5'-phosphate, 0.1 mM EDTA, 2 mM dithiothreitol, 1.3 mM L-dopa, 0.03 mM dopa, DL-3,4-alanine; Mus musculus [Lopez-Contreras 2008]
- 3410 nmol CO2/h/g wet female liver tissue, 0.1 mM pyridoxal 5'-phosphate, 0.1 mM EDTA, 2 mM dithiothreitol, 1.3 mM L-dopa, 0.03 mM dopa, DL-3,4-alanine; Mus musculus [Lopez-Contreras 2008]
- 348% activity compared to control level, treatment with 0.2 mM L-DOPA in PC-12 cells at 3 h (time point); Rattus norvegicus [Jin 2008]
- 384 nmol CO2/h/g wet female small intestine tissue, 0.1 mM pyridoxal 5'-phosphate, 0.1 mM EDTA, 2 mM dithiothreitol, 1.3 mM L-dopa, 0.03 mM dopa, DL-3,4-alanine; Mus musculus [Lopez-Contreras 2008]
- 42 nmol CO2/h/g wet male prostate tissue, 0.1 mM pyridoxal 5'-phosphate, 0.1 mM EDTA, 2 mM dithiothreitol, 1.3 mM L-dopa, 0.03 mM dopa, DL-3,4-alanine; Mus musculus [Lopez-Contreras 2008]
- 457 nmol CO2/h/g wet male pancreas tissue, 0.1 mM pyridoxal 5'-phosphate, 0.1 mM EDTA, 2 mM dithiothreitol, 1.3 mM L-dopa, 0.03 mM dopa, DL-3,4-alanine; Mus musculus [Lopez-Contreras 2008]
- 476 nmol CO2/h/g wet female heart tissue, 0.1 mM pyridoxal 5'-phosphate, 0.1 mM EDTA, 2 mM dithiothreitol, 1.3 mM L-dopa, 0.03 mM dopa, DL-3,4-alanine; Mus musculus [Lopez-Contreras 2008]
- 533 nmol CO2/h/g wet female pancreas tissue, 0.1 mM pyridoxal 5'-phosphate, 0.1 mM EDTA, 2 mM dithiothreitol, 1.3 mM L-dopa, 0.03 mM dopa, DL-3,4-alanine; Mus musculus [Lopez-Contreras 2008]
- 636 nmol CO2/h/g wet male kidney tissue, 0.1 mM pyridoxal 5'-phosphate, 0.1 mM EDTA, 2 mM dithiothreitol, 1.3 mM L-dopa, 0.03 mM dopa, DL-3,4-alanine; Mus musculus [Lopez-Contreras 2008]
- 798 nmol CO2/h/g wet male brain, 0.1 mM pyridoxal 5'-phosphate, 0.1 mM EDTA, 2 mM dithiothreitol, 1.3 mM L-dopa, 0.03 mM dopa, DL-3,4-alanine; Mus musculus [Lopez-Contreras 2008]
- 853 nmol CO2/h/g wet female brain tissue, 0.1 mM pyridoxal 5'-phosphate, 0.1 mM EDTA, 2 mM dithiothreitol, 1.3 mM L-dopa, 0.03 mM dopa, DL-3,4-alanine; Mus musculus [Lopez-Contreras 2008]
- Ddc activity is required for Escherichia coli phagocytosis; Ceratitis capitata [Sideri 2008]
- The activity of AADC begins to decrease to about 177% (0.02 mM L-DOPA), 233% (0.1 mM L-DOPA) and 297% (0.2 mM L-DOPA) of the control levels by 3-6 h, and then returns to control level by about 24-48 h; Rattus norvegicus [Jin 2008]
- The course of the reaction of Y332 mutant with 0.3 mM L-dopa has been followed at different enzyme concentrations. Although the shapes of the profiles for the interconversion of the 2 coenzymatic forms (pyridoxal 5'-phosphate and pyridoxamine 5'-phosphate) are similar at all the enzyme concentrations tested. At each enzyme concentration there are 2 phases: at first, pyridoxamine 5'-phosphate increases at the expense of pyridoxal 5'-phosphate, and then this tendency is reversed until approximately 85% of the pyridoxal 5'-phosphate cofactor is regenerated, the amount of pyridoxamine 5'-phosphate formed relative to the initial pyridoxal 5'-phosphate content of the enzyme, during consumption of L-dopa, increases as the enzyme concentration decreases. At higher enzyme concentrations, where L-dopa consumption is faster, the accumulation of the pyridoxamine 5'-phosphate-intermediate is less appreciable. In every case the pyridoxamine 5'-phosphate species is generated during the course of linear formation of products.; Sus scrofa [Bertoldi 2008]
- after gene transfer in nondegenerating striatal neurons in patients, transgene expression of AADC can be monitored in the putamen; Homo sapiens [Eberling 2008]
- altered enzyme activity and regulation contributes to the decreasing therapeutic response of L-dopa; Homo sapiens [Hadjiconstantinou 2008]
- although the obtained specific activity values are found to be lower than the activity values observed in embryonic K293 cells, the data strongly suggest the endogenous dopamine production in these types of cells and underline the complexity of the dopamine synthetic pathway; Homo sapiens [Kokkinou 2008]
- enzyme activity is 0 pmol/ml plasma per min, patient 4 with AAAD deficiency (reference range 33-79 pmol/ml plasma per min); Homo sapiens [Manegold 2009]
- enzyme activity is 0 pmol/ml plasma per min, patient 7 with AAAD deficiency (reference range 23-34 pmol/ml plasma per min); Homo sapiens [Manegold 2009]
- enzyme activity is 0 pmol/ml plasma per min, patient 9 with AAAD deficiency (reference range 23-34 pmol/ml plasma per min); Homo sapiens [Manegold 2009]
- enzyme activity is 0.2 pmol/ml plasma per min, patient 1 with AAAD deficiency (reference range 47-119 pmol/ml plasma per min); Homo sapiens [Manegold 2009]
- enzyme activity is 0.6 pmol/ml plasma per min, patient 3 with AAAD deficiency (reference range 33-79 pmol/ml plasma per min); Homo sapiens [Manegold 2009]
- enzyme activity is 0.6 pmol/ml plasma per min, patient 8 with AAAD deficiency (reference range 23-34 pmol/ml plasma per min); Homo sapiens [Manegold 2009]
- enzyme activity is 1.6 pmol/ml plasma per min, patient 6 with AAAD deficiency (reference range 36-129 pmol/ml plasma per min); Homo sapiens [Manegold 2009]
- enzyme activity is 4.0 pmol/ml plasma per min, patient 5 with AAAD deficiency (reference range 47-119 pmol/ml plasma per min); Homo sapiens [Manegold 2009]
- enzyme activity is below 1 U/l plasma, patient 2 with AAAD deficiency (reference range 18-34 pmol/ml plasma per min); Homo sapiens [Manegold 2009]
- enzyme activity is closely associated with substrate response and is a determining factor for the formation of dopamine; Mus musculus, Homo sapiens, Rattus norvegicus [Hadjiconstantinou 2008]
- estrogen ablation or treatment with estradiol does not affect DDC activity; Mus musculus [Lopez-Contreras 2008]
- in kidney, DNA and protein levels of DDC are remarkably higher in females than in males (sexual dimorphism); Mus musculus [Lopez-Contreras 2008]
- in striatum and retina, kinetic activation of AAAD is rapid, short-lasting and characterized by changes in the apparent Vmax for both the substrate and the cofactor pyridoxal 5'-phosphate; Mus musculus, Rattus norvegicus [Hadjiconstantinou 2008]
- in the small intestine, male mice display higher levels of activity than females (sexual dimorphism); Mus musculus [Lopez-Contreras 2008]
- phagocytosis, melanization and nodulation in insects depending on dopa decarboxylase activity, because antibodies against Ddc and inhibitors of Ddc activity prevent haemocyte aggregation and melanization in the presence of excess Escherichia coli; Ceratitis capitata [Sideri 2008]
- sexual dimorphism of DCC in kidney has physiological relevance in sodium homeostasis; Mus musculus [Lopez-Contreras 2008]
- specific activity 10455 nkatal mg-1; Penicillium raistrickii [Niedens 1999]
- specific activity 490 U/mg, enzyme activity is expressed in nanomole of substrate transformed per minute per milliliter of enzyme preparation; Homo sapiens [Siaterli 2003]
- the purified enzyme shows a specific activity of 3.67 units/mg at 37°C; Homo sapiens [Kokkinou 2008]
- treatment of female mice with testosterone propionate elicits a robust increase in DCC activity in duodenum and jejunum, which is weaker in the ileum; Mus musculus [Lopez-Contreras 2008]
- treatment of females with testosterone propionate for short periods of time (24 and 48 h) does not significantly affect renal DCC activity, although levels of mRNA produces a marked decrease in the kidney; Mus musculus [Lopez-Contreras 2008]
- treatment of males with the antiandrogen flutamide for short periods of time (24 and 48 h) does not significantly affect renal DCC activity, although levels of mRNA produces a marked increase in the kidney; Mus musculus [Lopez-Contreras 2008]
- 0.00000113 µmol/min/mg (determined in homogenates of renal cortex of 3/4 nephrectomized rats after 26 weeks); Rattus norvegicus [Moreira-Rodrigues 2009]
- 0.00001427 µmol/min/mg (determined in homogenates of renal cortex of sham surgery rats (control) after 10 weeks); Rattus norvegicus [Moreira-Rodrigues 2009]
- 0.00001653 µmol/min/mg (determined in homogenates of renal cortex of sham surgery rats (control) after 26 weeks); Rattus norvegicus [Moreira-Rodrigues 2009]
- 0.00001893 µmol/min/mg (determined in homogenates of renal cortex of 3/4 nephrectomized rats after 10 weeks); Rattus norvegicus [Moreira-Rodrigues 2009]
- 0.00003 µmol/min/mg (enzyme from HTB-14 cells, at 37°C, pH not specified in the publication); Homo sapiens [Chalatsa 2011a]
- 0.00006 µmol/min/mg (enzyme from HeLa cells, at 37°C, pH not specified in the publication); Homo sapiens [Chalatsa 2011a]
- 0.0003 µmol/min/mg (day 20 to day 36, photoperiod); Catharanthus roseus [Campos-Tamayo 2008]
- 0.0003 µmol/min/mg (day 32 and 36, photoperiod); Catharanthus roseus [Campos-Tamayo 2008]
- 0.0006 µmol/min/mg (day 0, 12 and 16); Catharanthus roseus [Campos-Tamayo 2008]
- 0.0006 µmol/min/mg (day 20 and day 28, continuous light); Catharanthus roseus [Campos-Tamayo 2008]
- 0.0009 µmol/min/mg (day 8, photoperiod); Catharanthus roseus [Campos-Tamayo 2008]
- 0.0012 µmol/min/mg (day 24, continuous light); Catharanthus roseus [Campos-Tamayo 2008]
- 0.0012 µmol/min/mg (day 8, continuous light); Catharanthus roseus [Campos-Tamayo 2008]
- 0.0015 µmol/min/mg (day 4); Catharanthus roseus [Campos-Tamayo 2008]
- 0.01037 µmol/min/mg (solubilized enzyme, at pH 5.0 and 37°C, using L-Dopa as substrate); Homo sapiens [Chalatsa 2011b]
- 0.0325 µmol/min/mg (activity of AADC, control level without treatment of L-DOPA in PC-12 cells); Rattus norvegicus [Jin 2008]
- 0.043 µmol/min/mg (brain enzyme); Bos taurus [Nishigaki 1988]
- 0.19 µmol/min/mg (adrenal medulla enzyme); Bos taurus [Nishigaki 1988]
- 1.57 µmol/min/mg; Bos taurus [Siow 1990]
- 10 µmol/min/mg (positive controls (embryonic K293 cells)); Homo sapiens [Kokkinou 2008]
- 10.03 µmol/min/mg (enzyme from SH-SY5Y cells, at 37°C, pH not specified in the publication); Homo sapiens [Chalatsa 2011a]
- 11.32 µmol/min/mg; Calliphora vicina [Fragoulis 1975]
- 18.4 µmol/min/mg; Micrococcus percitreus [Nakazawa 1974a]
- 2.249 µmol/min/mg (assay without pyridoxal 5'-phosphate); Sus scrofa [Voltattorni 1979]
- 2.851 µmol/min/mg; Sus scrofa [Dominici 1993]
- 23.27 µmol/min/mg; Cavia porcellus [Srinivasan 1978]
- 3.069 µmol/min/mg (assay with pyridoxal 5'-phosphate); Sus scrofa [Voltattorni 1979]
- 3.3 µmol/min/mg; Rattus norvegicus [Dominici 1987]
- 3.67 µmol/min/mg (activity in peripheral leukocytes, determined by radiochemical method at 37°C); Homo sapiens [Kokkinou 2008]
- 35.95 µmol/min/mg; Cavia porcellus [Lovenberg 1971]
- 37.7 µmol/min/mg; Micrococcus percitreus [Nakazawa 1981a]
- 4.07 µmol/min/mg; Drosophila melanogaster [Clark 1978]
- 5.9 µmol/min/mg; Rattus norvegicus [Ando-Yamamoto 1987]
- 7.5 µmol/min/mg; Rattus norvegicus [Jebai 1997]
- 8.9 µmol/min/mg; Bos taurus [Nasrin 1992]

Function:
- structural and functional analogies and differences between histidine decarboxylase (EC 4.1.1.22) and aromatic L-amino acid decarboxylase molecular networks, overview. Human histidine decarboxylase (HDC) and dopa decarboxylase (DDC) are highly homologous enzymes responsible for the synthesis of biogenic amines (BA) like histamine, and serotonin and dopamine, respectively; Homo sapiens [Sanchez-Jimenez 2016]
- malfunction (AADC deficiency is an autosomal recessive disorder caused by mutations in the AADC gene leading to severely reduced AADC activity. The condition presents early in life and is characterized by axial hypotonia, hypokinesia, choreoathetosis, developmentaldelay and episodes of dystonia, limb hypertonia and oculogyric crises); Homo sapiens [Allen 2009]
- malfunction (aromatic L-amino acid decarboxylase (AADC) deficiency (AADCD) is a rare, autosomal recessive neurometabolic disorder caused by a deficit of the AADC that is involved in serotonin and dopamine biosynthesis, causing serotonin and dopamine deficits, but also a lack of norepinephrine and epinephrine, given that dopamine is their precursor. The mutation S250F causes permanent dystonic posture at the 4 limbs with numbness and tingling, diplopia, and low potassium levels, mood problems, fever, bradycardia alternating with atrial and ventricular fibrillation, loss of consciousness, involuntary parossistic eye and head movements, bilateral ptosis, oculogyric crises with dystonia of the head, muscle hypotrophy, and absent deep tendon reflexes. The phenotypic spectrum of AADCD is broad and can range from very severe to relatively mild, overview); Homo sapiens [Portaro 2018]
- malfunction (aromatic L-amino acid decarboxylase deficiency is characterized by oculogyric crises, paroxysmal dystonic attacks, and severe psychomotor retardation since early infancy); Homo sapiens [Ide 2010]
- malfunction (gene-disease associations and common pathologies, detailed overview); Homo sapiens [Sanchez-Jimenez 2016]
- metabolism (the enzyme is involved in biosynthesis of terpenoidindole alkaloids); Catharanthus roseus [Liu 2014]
- metabolism (the enzyme is involved in terpenoid indole alkaloid (TIA) biosynthetic pathway); Catharanthus roseus [Pandey 2016]
- physiological function (DDC is involved in the Tribolium cuticle sclerotization and pigmentation pathway, and is a candidate for the gene that is mutated in black); Tribolium castaneum [Arakane 2009]
- physiological function (DDC modulates the immune responses such as hemocytes encapsulation as well as the reactive oxygen species level through its catalytic activity, functioning as an indispensable immunomodulating enzyme in the neuroendocrine-immune regulatory network of mollusk); Azumapecten farreri [Zhou 2011]
- physiological function (RNAi-induced dopa decarboxylase expression obviously declines in the silkworm larvae, and the pupae show no pupation or incomplete pupation); Bombyx mori [Wang 2013]
- physiological function (aromatic L-amino acid decarboxylase (AADC) is an essential enzyme in the synthesis of serotonin, dopamine, and certain trace amines and is active in a variety of organs including the brain and spinal cord); Rattus norvegicus [Ren 2017]
- physiological function (dopa decarboxylase is necessary for insect cuticular melanization); Manduca sexta [Hiruma 2009]
- physiological function (during bacillamide C biosynthesis, the decarboxylation of L-tryptophan to tryptamine is likely conducted first under aromatic L-amino acid decarboxylase catalysis, followed by the amidation of tryptamine with the carboxylic product of non-ribosomal peptide synthetases gene cluster); Bacillus atrophaeus [Yuwen 2013]
- physiological function (inhibition of dopa dearboxylase by inhibitor NSD-1015 or anti-sense morpholino oligonucleotides reduces brain volume and body length. Oligonucleotide-treated emryos display brain cell apoptosis and loss of dipencephalic catecholaminergic cluster neurons as well as seizure-like activity in a dose-dependent manner. Treated embroys have less sensitive touch response and impaired swimming activity that can be rescued by injection of plasmids carrying the dopa decarboxylase gene. In addition, eye movement is significantly impaired in treated embryos); Danio rerio [Shih 2013]
- physiological function (mammalian Dopa decarboxylase catalyzes the conversion of L-Dopa and L-5 hydroxytryptophan to dopamine and serotonin, respectively. Both of them are biologically active neurotransmitters whose levels has to be finely tuned. An altered concentration of dopamine is the cause of neurodegenerative diseases, such as Parkinson's disease. Enzyme DDC is not considered to be rate-limiting in physiological catecholamines or indoleamines synthesis, but it becomes rate-limiting in several pathological states related to aberrant dopamine production, such as Parkinson's disease (PD) or the bipolar syndrome. PD is a chronic progressive neurological disorder characterized by tremor, bradykinesia, rigidity and postural instability. These symptons are caused by the low levels of dopamine resulting from the degeneration of dopamine-producing cells in the substantia nigra of the brain); Homo sapiens [Bertoldi 2014]
- physiological function (mammalian Dopa decarboxylase catalyzes the conversion of L-Dopa and L-5 hydroxytryptophan to dopamine and serotonin, respectively. Both of them are biologically active neurotransmitters whose levels has to be finely tuned. Enzyme DDC is not considered to be rate-limiting in physiological catecholamines or indoleamines synthesis); Rattus norvegicus [Bertoldi 2014]
- physiological function (mammalian Dopa decarboxylase catalyzes the conversion of L-Dopa and L-5 hydroxytryptophan to dopamine and serotonin, respectively. Both of them are biologically active neurotransmitters whose levels has to be finely tuned. Enzyme DDC is not considered to be rate-limiting in physiological catecholamines or indoleamines synthesis. The aromatic compounds produced by oxidative deamination through the enzyme possess similar biological activities as the aromatic amines and thus are strong biologically active signals); Sus scrofa [Bertoldi 2014]
- physiological function (neuronal AAAD plays a role in the biosynthesis of catecholamines, indoleamines and trace amines in the nervous system); Mus musculus [Duchemin 2010]
- physiological function (part of vindoline biosynthesis); Catharanthus roseus [Campos-Tamayo 2008]
- physiological function (the enzyme is responsible for the biosynthesis of dopamine. It is involved in common physiological functions, such as neurotransmission, gastrointestinal track function, immunity, cell growth and cell differentiation. Memory seems to be an important physiological function involving histamine, dopamine, and serotonin); Homo sapiens [Sanchez-Jimenez 2016]
- physiological function (the tyrosine or phenylalanine residue in the catalytic loop region could serve as a signature residue to reliably distinguish plant arylalkylamine and aldehyde synthesizing aromatic amino acid decarboxylases); Catharanthus roseus, Papaver somniferum [Torrens-Spence 2013a]
- physiological function transgenic hairy root lines produce inceased amounts of tryptamine, but are unable to produce mitragynine; Mitragyna speciosa [Charoonratana 2013]

References:
[Nakazawa 1974a] Nakazawa, H.; Kumagai, H.; Yamada, H. Constitutive aromatic L-amino acid decarboxylase from Micrococcus percitreus (1974), Biochem. Biophys. Res. Commun., 61, 75-82.
[Lovenberg 1971] Lovenberg, W. Aromatic L-amino acid decarboxylase (guinea pig kidney) (1971), Methods Enzymol., 17B, 652-656.
[Fragoulis 1975] Fragoulis, E.G.; Sekeris, C.E. Purification and characteristics of DOPA-decarboxylase from the integument of Calliphora vicina larvae (1975), Arch. Biochem. Biophys., 168, 15-25.
[Clark 1978] Clark, W.C.; Pass, P.S.; Venkataraman, B.; Hodgetts, R.B. Dopa decarboxylase from Drosophila melanogaster. Purification, characterization and an analysis of mutants (1978), Mol. Gen. Genet., 162, 287-297.
[Srinivasan 1978] Srinivasan, K.; Awapara, J. Substrate specificity and other properties of dopa decarboxylase from guinea pig kidneys (1978), Biochim. Biophys. Acta, 526, 597-604.
[Voltattorni 1979] Voltattorni, C.B.; Minelli, A.; Vecchini, P.; Fiori, A.; Turano, C. Purification and characterization of 3,4-dihydroxyphenylalanine decarboxylase from pig kidney (1979), Eur. J. Biochem., 93, 181-188.
[Nakazawa 1981a] Nakazawa, H.; Kumagai, H.; Yamada, H. Aromatic L-amino acid decarboxylase from Micrococcus percitreus. Purification, crystallization and properties (1981), Agric. Biol. Chem., 45, 2543-2552.
[Ando-Yamamoto 1987] Ando-Yamamoto, M.; Hayashi, H.; Sugiyama, H.; Fukui, H.; Watanabe, T.; Wada, H. Purification of L-DOPA decarboxylase from rat liver and production of polyclonal and monoclonal antibodies against it (1987), J. Biochem., 101, 405-414.
[Nishigaki 1988] Nishigaki, I.; Ichinose, H.; Tamai, K.; Nagatsu, T. Purification of aromatic L-amino acid decarboxylase from bovine brain with a monoclonal antibody (1988), Biochem. J., 252, 331-335.
[Dominici 1987] Dominici, P.; Tancini, B.; Barra, D.; Voltattorni, C.B. Purification and characterization of rat-liver 3,4-dihydroxyphenylalanine decarboxylase (1987), Eur. J. Biochem., 169, 209-213.
[Nasrin 1992] Nasrin, S.; Ichinose, H.; Nagatsu, T. Comparison and characteristics of bovine aromatic L-amino acid decarboxylase with human enzyme (1992), Biochim. Biophys. Acta, 1118, 318-322.
[Siow 1990] Siow, Y.L.; Dakshinamurti, K. Purification of dopa decarboxylase from bovine striatum (1990), Mol. Cell. Biochem., 94, 121-131.
[Dominici 1993] Dominici, P.; Moore, P.S.; Voltattorni, C.B. Modified purification of L-aromatic amino acid decarboxylase from pig kidney (1993), Protein Expr. Purif., 4, 345-347.
[Jebai 1997] Jebai, F.; Hanoun, N.; Hamon, M.; Thibault, J.; Peltre, G.; Gros, F.; Krieger, M. Expression, purification, and characterization of rat aromatic L-amino acid decarboxylase in Escherichia coli (1997), Protein Expr. Purif., 11, 185-194.
[Borri Voltattorni 2002] Borri Voltattorni, C.; Bertoldi, M.; Bianconi, S.; Deng, W.p.; Wong, K.; Kim, I.; Herbert, B.; Kirk, K.L. Behavior of fluorinated analogs of L-(3,4-dihydroxyphenyl)alanine and L-threo-(3,4-dihydroxyphenyl)serine as substrates for Dopa decarboxylase (2002), Biochem. Biophys. Res. Commun., 295, 107-111.
[Bertoldi 2000] Bertoldi, M.; Borri Voltattorni, C. Reaction of dopa decarboxylase with L-aromatic amino acids under aerobic and anaerobic conditions (2000), Biochem. J., 352, 533-538.
[Niedens 1999] Niedens, B.R.; Parker, S.R.; Stierle, D.B.; Stierle, A.A. First fungal aromatic L-amino acid decarboxylase from a paclitaxel-producing Penicillium raistrickii (1999), Mycologia, 91, 619-626.
[Siaterli 2003] Siaterli, M.Z.; Vassilacopoulou, D.; Fragoulis, E.G. Cloning and expression of human placental L-Dopa decarboxylase (2003), Neurochem. Res., 28, 797-803.
[Tieman 2006] Tieman, D.; Taylor, M.; Schauer, N.; Fernie, A.R.; Hanson, A.D.; Klee, H.J. Tomato aromatic amino acid decarboxylases participate in synthesis of the flavor volatiles 2-phenylethanol and 2-phenylacetaldehyde (2006), Proc. Natl. Acad. Sci. USA, 103, 8287-8292.
[Campos-Tamayo 2008] Campos-Tamayo, F.; Hernandez-Dominguez, E.; Vazquez-Flota, F. Vindoline formation in shoot cultures of Catharanthus roseus is synchronously activated with morphogenesis through the last biosynthetic step (2008), Ann. Bot., 102, 409-415.
[Bertoldi 2008] Bertoldi, M.; Cellini, B.; Montioli, R.; Borri Voltattorni, C. Insights into the mechanism of oxidative deamination catalyzed by DOPA decarboxylase (2008), Biochemistry, 47, 7187-7195.
[Kokkinou 2008] Kokkinou, I.; Nikolouzou, E.; Hatzimanolis, A.; Fragoulis, E.G.; Vassilacopoulou, D. Expression of enzymatically active L-DOPA decarboxylase in human peripheral leukocytes (2008), Blood Cells Mol. Dis., 42, 92-98.
[Hadjiconstantinou 2008] Hadjiconstantinou, M.; Neff, N.H. Enhancing aromatic L-amino acid decarboxylase activity: implications for L-DOPA treatment in Parkinsons disease (2008), CNS Neurosci. Ther., 14, 340-351.
[Jin 2008] Jin, C.M.; Yang, Y.J.; Huang, H.S.; Lim, S.C.; Kai, M.; Lee, M.K. Induction of dopamine biosynthesis by l-DOPA in PC12 cells: implications of L-DOPA influx and cyclic AMP (2008), Eur. J. Pharmacol., 591, 88-95.
[Sideri 2008] Sideri, M.; Tsakas, S.; Markoutsa, E.; Lampropoulou, M.; Marmaras, V.J. Innate immunity in insects: surface-associated dopa decarboxylase-dependent pathways regulate phagocytosis, nodulation and melanization in medfly haemocytes (2008), Immunology, 123, 528-537.
[Lopez-Contreras 2008] Lopez-Contreras, A.J.; Galindo, J.D.; Lopez-Garcia, C.; Castells, M.T.; Cremades, A.; Penafiel, R. Opposite sexual dimorphism of 3,4-dihydroxyphenylalanine decarboxylase in the kidney and small intestine of mice (2008), J. Endocrinol., 196, 615-624.
[Manegold 2009] Manegold, C.; Hoffmann, G.F.; Degen, I.; Ikonomidou, H.; Knust, A.; Laass, M.W.; Pritsch, M.; Wilichowski, E.; Hoerster, F. Aromatic L-amino acid decarboxylase deficiency: clinical features, drug therapy and follow-up (2009), J. Inherit. Metab. Dis., 32, 371-380.
[Moreira-Rodrigues 2009] Moreira-Rodrigues, M.; Sampaio-Maia, B.; Pestana, M. Renal dopaminergic system activity in rat remnant kidney up to twenty-six weeks after surgery (2009), Life Sci., 84, 409-414.
[Eberling 2008] Eberling, J.L.; Jagust, W.J.; Christine, C.W.; Starr, P.; Larson, P.; Bankiewicz, K.S.; Aminoff, M.J. Results from a phase I safety trial of hAADC gene therapy for Parkinson disease (2008), Neurology, 70, 1980-1983.
[Bertoldi 2009] Bertoldi, M.; Voltattorni, C.B. Multiple roles of the active site lysine of Dopa decarboxylase (2009), Arch. Biochem. Biophys., 488, 130-139.
[Ide 2010] Ide, S.; Sasaki, M.; Kato, M.; Shiihara, T.; Kinoshita, S.; Takahashi, J.Y.; Goto, Y. Abnormal glucose metabolism in aromatic L-amino acid decarboxylase deficiency (2010), Brain Dev., 32, 506-510.
[Hiruma 2009] Hiruma, K.; Riddiford, L.M. The molecular mechanisms of cuticular melanization: the ecdysone cascade leading to dopa decarboxylase expression in Manduca sexta (2009), Insect Biochem. Mol. Biol., 39, 245-253.
[Arakane 2009] Arakane, Y.; Lomakin, J.; Beeman, R.W.; Muthukrishnan, S.; Gehrke, S.H.; Kanost, M.R.; Kramer, K.J. Molecular and functional analyses of amino acid decarboxylases involved in cuticle tanning in Tribolium castaneum (2009), J. Biol. Chem., 284, 16584-16594.
[Allen 2009] Allen, G.F.; Land, J.M.; Heales, S.J. A new perspective on the treatment of aromatic L-amino acid decarboxylase deficiency (2009), Mol. Genet. Metab., 97, 6-14.
[Duchemin 2010] Duchemin, A.M.; Neff, N.H.; Hadjiconstantinou, M. Aromatic L-amino acid decarboxylase phosphorylation and activation by PKGIalpha in vitro (2010), J. Neurochem., 114, 542-552.
[Chalatsa 2011a] Chalatsa, I.; Nikolouzou, E.; Fragoulis, E.G.; Vassilacopoulou, D. L-Dopa decarboxylase expression profile in human cancer cells (2011), Mol. Biol. Rep., 38, 1005-1011.
[Chalatsa 2011b] Chalatsa, I.; Fragoulis, E.G.; Vassilacopoulou, D. Release of membrane-associated L-dopa decarboxylase from human cells (2011), Neurochem. Res., 36, 1426-1434.
[Zhou 2011] Zhou, Z.; Yang, J.; Wang, L.; Zhang, H.; Gao, Y.; Shi, X.; Wang, M.; Kong, P.; Qiu, L.; Song, L. A Dopa decarboxylase modulating the immune response of scallop Chlamys farreri (2011), PLoS ONE, 6, e18596.
[Charoonratana 2013] Charoonratana, T.; Wungsintaweekul, J.; Keawpradub, N.; Verpoorte, R. Molecular cloning and expression of tryptophan decarboxylase from Mitragyna speciosa (2013), Acta Physiol. Plant., 35, 2611-2621.
[Torrens-Spence 2013a] Torrens-Spence, M.P.; Liu, P.; Ding, H.; Harich, K.; Gillaspy, G.; Li, J. Biochemical evaluation of the decarboxylation and decarboxylation-deamination activities of plant aromatic amino acid decarboxylases (2013), J. Biol. Chem., 288, 2376-2387.
[Koyanagi 2012] Koyanagi, T.; Nakagawa, A.; Sakurama, H.; Yamamoto, K.; Sakurai, N.; Takagi, Y.; Minami, H.; Katayama, T.; Kumagai, H. Eukaryotic-type aromatic amino acid decarboxylase from the root colonizer Pseudomonas putida is highly specific for 3,4-dihydroxyphenyl-L-alanine, an allelochemical in the rhizosphere (2012), Microbiology, 158, 2965-2974.
[Wang 2013] Wang, M.X.; Cai, Z.Z.; Lu, Y.; Xin, H.H.; Chen, R.T.; Liang, S.; Singh, C.O.; Kim, J.N.; Niu, Y.S.; Miao, Y.G. Expression and functions of dopa decarboxylase in the silkworm, Bombyx mori was regulated by molting hormone (2013), Mol. Biol. Rep., 40, 4115-4122.
[Shih 2013] Shih, D.F.; Hsiao, C.D.; Min, M.Y.; Lai, W.S.; Yang, C.W.; Lee, W.T.; Lee, S.J. Aromatic L-amino acid decarboxylase (AADC) is crucial for brain development and motor functions (2013), PLoS ONE, 8, e71741.
[Yuwen 2013] Yuwen, L.; Zhang, F.; Chen, Q.; Lin, S.; Zhao, Y.; Li, Z. The role of aromatic L-amino acid decarboxylase in bacillamide C biosynthesis by Bacillus atrophaeus C89 (2013), Sci. Rep., 3, 1753.
[Pandey 2016] Pandey, S.S.; Singh, S.; Babu, C.S.; Shanker, K.; Srivastava, N.K.; Shukla, A.K.; Kalra, A. Fungal endophytes of Catharanthus roseus enhance vindoline content by modulating structural and regulatory genes related to terpenoid indole alkaloid biosynthesis (2016), Sci. Rep., 6, 26583 .
[Liu 2014] Liu, J.; Zhu, J.; Tang, L.; Wen, W.; Lv, S.; Yu, R. Enhancement of vindoline and vinblastine production in suspension-cultured cells of Catharanthus roseus by artemisinic acid elicitation (2014), World J. Microbiol. Biotechnol., 30, 175-180 .
[Bertoldi 2014] Bertoldi, M. Mammalian dopa decarboxylase structure, catalytic activity and inhibition (2014), Arch. Biochem. Biophys., 546, 1-7 .
[Ren 2017] Ren, L.Q.; Chen, M.; Hultborn, H.; Guo, S.; Zhang, Y.; Zhang, M. Heterogenic distribution of aromatic L-amino acid decarboxylase neurons in the rat spinal cord (2017), Front. Integr. Neurosci., 11, 31 .
[Portaro 2018] Portaro, S.; Gugliandolo, A.; Scionti, D.; Cammaroto, S.; Morabito, R.; Leonardi, S.; Fraggetta, F.; Bramanti, P.; Mazzon, E. When dysphoria is not a primary mental state a case report of the role of the aromatic L-aminoacid decarboxylase (2018), Medicine (Baltimore), 97, e10953 .
[Sanchez-Jimenez 2016] Sanchez-Jimenez, F.; Pino-Angeles, A.; Rodriguez-Lopez, R.; Morales, M.; Urdiales, J.L. Structural and functional analogies and differences between histidine decarboxylase and aromatic l-amino acid decarboxylase molecular networks biomedical implications (2016), Pharmacol. Res., 114, 90-102 .